Organism: Mammalia
Source: CORUM 5.0

Subunits:
- ESR2
- Psmc3ip

Complex: ESR2-Psmc3ip complex